Exopolysaccharides isolated from Rhizopus nigricans induced colon cancer cell apoptosis in vitro and in vivo via activating the AMPK pathway
Exopolysaccharides isolated from Rhizopus nigricans induced colon cancer cell apoptosis in vitro and in vivo via activating the AMPK pathway. Yan Lu, et al. Biosci Rep. 2020 Jan 31;40(1):BSR20192774. PMC6960068, F10

ROS and LKB1 may be required to activate AMPK by EPS1-1. EPS1-1 inhibits mTORC1 activation and activates the JNK-p53 signaling axis through AMPK activation and thus, EPS1-1 induces CT26 cell death/apoptosis.

Text mining of the figure suggests these Homo sapiens genes: PRKAG2, PRKAA1, PRKAA2, PRKAB1, PRKAB2, PRKAG1, PRKAG3, MAPK8, MAPK9, MAPK10
